Fluorometabolite Biosynthesis Pathways and Reactions Catalyzed by Fluorinase/Chlorinase
A Nonconventional Archaeal Fluorinase Identified by In Silico Mining for Enhanced Fluorine Biocatalysis. Isabel Pardo, et al. ACS Catal. 2022 Jun 3;12(11):6570-6577. PMC9173684, S1

Reactions catalyzed by fluorinase/chlorinase are indicated in gray: (I) forward fluorination reaction, (II) forward chlorination reaction, and (III) reverse chlorination reaction. The common step in fluorometabolite biosynthetic pathways is shaded in orange. The canonical fluoroacetate and 4-fluoro-l-threonine biosynthetic pathway are show in purple. The 5′-fluoro-5′-deoxy-d-ribose biosynthetic route is indicated in light blue. Compound abbreviations (blue): 5′-ClDA, 5′-chloro-5′-deoxyadenosine; SAM, S-adenosyl-l-methionine; 5′-FDA, 5′-fluoro-5′-deoxyadenosine; 5-FDRP, 5′-fluoro-5′-deoxy-d-ribose 1-phosphate; 5-FDRulP, 5-fluoro-5-deoxy-d-ribulose 1-phosphate; FAld, fluoroacetaldehyde; FAc, fluoroacetate; 4-FT, 4-fluoro-l-threonine; 5-FDR, 5′-fluoro-5′-deoxy-d-ribose; 5-FHPA, 5-fluoro-2,3,4-trihydroxypentanoic acid. Enzyme abbreviations (black bold): FlA, fluorinase; FlB, 5′-fluoro-5′-deoxyadenosine phosphorylase; FlIso, 5-fluoro-5-deoxy-d-ribose 1-phosphate isomerase; FlFT, 4-fluoro-l-threonine transaldolase; FdrA, 5-fluoro-5-deoxy-d-ribose 1-phosphate phosphoesterase; and FdrC, 5-fluoro-5-deoxy-d-ribose dehydrogenase.
